Curated chemical-gene interactions, Comparative Toxicogenomics Database
Organism: Homo sapiens

The compound results in decreased activity of protein:
- ABCB11 (PMID 23956101)
- EGFR (PMID 21322567)

The compound results in decreased activity of protein mutant form:
- EGFR (PMID 21322567)

The compound results in decreased expression of protein:
- IKBKB (PMID 22242139)

Interactions in context:
- the compound results in decreased activity of [RELA protein binds to NFKB1 protein] (PMID 22242139)

Effects on cell and tissue processes:
- [the compound co-treated with palbociclib] results in decreased cell population proliferation, in Breast, Cell Line, Tumor (PMID 25221644)
- the compound results in decreased cell population proliferation, in Breast, Cell Line, Tumor (PMID 25221644)
- the compound results in decreased cellular metabolic process, in Hep G2 Cells (PMID 36617552)
- the compound results in decreased cellular metabolic process, in Hepatocytes, Cell Line, Tumor (PMID 36617552)

Compound: neratinib (MeSH C487932)
